MNXR185977: 15,16-dihydrobiliverdin:ferredoxin oxidoreductase

Reaction: 2 H(+) + biliverdin IXalpha + 2 Reduced-ferredoxins = 15,16-dihydrobiliverdin + 2 Oxidized-ferredoxins
Mass and charge balanced.
Compounds:
- H(+) (MNXM1; mnx:PROTON), H, charge 1, SMILES [H+]
- biliverdin IXalpha (MNXM416; chebi:57991), C33H32N4O6, charge -2, SMILES C=CC1=C(C)/C(=C/C2=N/C(=C\C3=C(CCC(=O)[O-])C(C)=C(/C=C4\NC(=O)C(C)=C4C=C)N3)C(CCC(=O)[O-])=C2C)NC1=O
- Reduced-ferredoxins (MNXM681091; seedM:cpd28082), Fe2S2*8, charge 5, SMILES [*][*][Fe+2]1([*][*])S[Fe+3]([*][*])([*][*])S1
- 15,16-dihydrobiliverdin (MNXM3138; chebi:57899), C33H34N4O6, charge -2, SMILES C=CC1=C(C)[C@@H](CC2=N/C(=C\C3=C(CCC(=O)[O-])C(C)=C(/C=C4\NC(=O)C(C)=C4C=C)N3)C(CCC(=O)[O-])=C2C)NC1=O
- Oxidized-ferredoxins (MNXM588581; seedM:cpd27757), Fe2S2*8, charge 6, SMILES [*][*][Fe+3]1([*][*])S[Fe+3]([*][*])([*][*])S1
EC numbers: 1.3.7.2 (15,16-dihydrobiliverdin:ferredoxin oxidoreductase)

The same reaction in each source database:
- ModelSEED rxn44868: 15,16-Dihydrobiliverdin + 2 Oxidized-ferredoxins = 2 H+ + Biliverdin + 2 Reduced-ferredoxins
